Regulated entity: GNAI3 (part 1 of 3)
Type: protein
Organism: Homo sapiens
Identifier: P08754
Protein name: Guanine nucleotide-binding protein G(i) subunit alpha-3

Curated causal relations that act on it:
ADORA1 (Adenosine receptor A1) up-regulates the activity of GNAI3 by binding.
  Evidence (PMID 31160049; Homo sapiens, HEK-293A cell; GPCR-Ga dataset): Here we systematically quantified ligand-induced interactions between 148 GPCRs and all 11 unique G alpha subunit C-termini. For each receptor, we probed chimeric G alpha subunit activation via a transforming growth factor-alpha (TGF alpha) shedding response in HEK293 cells lacking endogenous Gq/11- and G12/13- signaling.   We defined positive coupling if any member of the subfamily scored LogRAi ≥ -1 and negative coupling if all of the members scored LogRAi < -1 (Figure 3A-B). ROC analysis gives AUC = 0.78 (Figure S4A) when considering high-confidence known coupling data and suggested a threshold of LogRAi ≥ -1.0 for defining true couplings.   The score associated to this interaction has a LogRAi ≥ -1.0.

ADORA2A (Adenosine receptor A2a) up-regulates the activity of GNAI3 by binding.
  Evidence (PMID 31160049; Homo sapiens, HEK-293A cell; GPCR-Ga dataset): Here we systematically quantified ligand-induced interactions between 148 GPCRs and all 11 unique G alpha subunit C-termini. For each receptor, we probed chimeric G alpha subunit activation via a transforming growth factor-alpha (TGF alpha) shedding response in HEK293 cells lacking endogenous Gq/11- and G12/13- signaling.   We defined positive coupling if any member of the subfamily scored LogRAi ≥ -1 and negative coupling if all of the members scored LogRAi < -1 (Figure 3A-B). ROC analysis gives AUC = 0.78 (Figure S4A) when considering high-confidence known coupling data and suggested a threshold of LogRAi ≥ -1.0 for defining true couplings.   The score associated to this interaction has a LogRAi ≥ -1.0.

ADORA2B (Adenosine receptor A2b) up-regulates the activity of GNAI3 by binding.
  Evidence (PMID 31160049; Homo sapiens, HEK-293A cell; GPCR-Ga dataset): Here we systematically quantified ligand-induced interactions between 148 GPCRs and all 11 unique G alpha subunit C-termini. For each receptor, we probed chimeric G alpha subunit activation via a transforming growth factor-alpha (TGF alpha) shedding response in HEK293 cells lacking endogenous Gq/11- and G12/13- signaling.   We defined positive coupling if any member of the subfamily scored LogRAi ≥ -1 and negative coupling if all of the members scored LogRAi < -1 (Figure 3A-B). ROC analysis gives AUC = 0.78 (Figure S4A) when considering high-confidence known coupling data and suggested a threshold of LogRAi ≥ -1.0 for defining true couplings.   The score associated to this interaction has a LogRAi ≥ -1.0.

ADORA3 (Adenosine receptor A3) up-regulates the activity of GNAI3 by binding.
  Evidence (PMID 31160049; Homo sapiens; GPCR-Ga dataset): Here we systematically quantified ligand-induced interactions between 148 GPCRs and all 11 unique G alpha subunit C-termini. For each receptor, we probed chimeric G alpha subunit activation via a transforming growth factor-alpha (TGF alpha) shedding response in HEK293 cells lacking endogenous Gq/11- and G12/13- signaling.   We defined positive coupling if any member of the subfamily scored LogRAi ≥ -1 and negative coupling if all of the members scored LogRAi < -1 (Figure 3A-B). ROC analysis gives AUC = 0.78 (Figure S4A) when considering high-confidence known coupling data and suggested a threshold of LogRAi ≥ -1.0 for defining true couplings.   The score associated to this interaction has a LogRAi ≥ -1.0.

ADRA2A (Alpha-2A adrenergic receptor) up-regulates the activity of GNAI3 by binding.
  Evidence (PMID 31160049; Homo sapiens, HEK-293A cell; GPCR-Ga dataset): Here we systematically quantified ligand-induced interactions between 148 GPCRs and all 11 unique G alpha subunit C-termini. For each receptor, we probed chimeric G alpha subunit activation via a transforming growth factor-alpha (TGF alpha) shedding response in HEK293 cells lacking endogenous Gq/11- and G12/13- signaling.   We defined positive coupling if any member of the subfamily scored LogRAi ≥ -1 and negative coupling if all of the members scored LogRAi < -1 (Figure 3A-B). ROC analysis gives AUC = 0.78 (Figure S4A) when considering high-confidence known coupling data and suggested a threshold of LogRAi ≥ -1.0 for defining true couplings.   The score associated to this interaction has a LogRAi ≥ -1.0.

ADRA2B (Alpha-2B adrenergic receptor) up-regulates the activity of GNAI3 by binding.
  Evidence (PMID 31160049; Homo sapiens; GPCR-Ga dataset): Here we systematically quantified ligand-induced interactions between 148 GPCRs and all 11 unique G alpha subunit C-termini. For each receptor, we probed chimeric G alpha subunit activation via a transforming growth factor-alpha (TGF alpha) shedding response in HEK293 cells lacking endogenous Gq/11- and G12/13- signaling.   We defined positive coupling if any member of the subfamily scored LogRAi ≥ -1 and negative coupling if all of the members scored LogRAi < -1 (Figure 3A-B). ROC analysis gives AUC = 0.78 (Figure S4A) when considering high-confidence known coupling data and suggested a threshold of LogRAi ≥ -1.0 for defining true couplings.   The score associated to this interaction has a LogRAi ≥ -1.0.

ADRA2C (Alpha-2C adrenergic receptor) up-regulates the activity of GNAI3 by binding.
  Evidence (PMID 31160049; Homo sapiens, HEK-293A cell; GPCR-Ga dataset): Here we systematically quantified ligand-induced interactions between 148 GPCRs and all 11 unique G alpha subunit C-termini. For each receptor, we probed chimeric G alpha subunit activation via a transforming growth factor-alpha (TGF alpha) shedding response in HEK293 cells lacking endogenous Gq/11- and G12/13- signaling.   We defined positive coupling if any member of the subfamily scored LogRAi ≥ -1 and negative coupling if all of the members scored LogRAi < -1 (Figure 3A-B). ROC analysis gives AUC = 0.78 (Figure S4A) when considering high-confidence known coupling data and suggested a threshold of LogRAi ≥ -1.0 for defining true couplings.   The score associated to this interaction has a LogRAi ≥ -1.0.

AGTR1 (Type-1 angiotensin II receptor) up-regulates the activity of GNAI3 by binding.
  Evidence (PMID 31160049; Homo sapiens, HEK-293A cell; GPCR-Ga dataset): Here we systematically quantified ligand-induced interactions between 148 GPCRs and all 11 unique G alpha subunit C-termini. For each receptor, we probed chimeric G alpha subunit activation via a transforming growth factor-alpha (TGF alpha) shedding response in HEK293 cells lacking endogenous Gq/11- and G12/13- signaling.   We defined positive coupling if any member of the subfamily scored LogRAi ≥ -1 and negative coupling if all of the members scored LogRAi < -1 (Figure 3A-B). ROC analysis gives AUC = 0.78 (Figure S4A) when considering high-confidence known coupling data and suggested a threshold of LogRAi ≥ -1.0 for defining true couplings.   The score associated to this interaction has a LogRAi ≥ -1.0.

APLNR (Apelin receptor) up-regulates the activity of GNAI3 by binding.
  Evidence (PMID 31160049; Homo sapiens, HEK-293A cell; GPCR-Ga dataset): Here we systematically quantified ligand-induced interactions between 148 GPCRs and all 11 unique G alpha subunit C-termini. For each receptor, we probed chimeric G alpha subunit activation via a transforming growth factor-alpha (TGF alpha) shedding response in HEK293 cells lacking endogenous Gq/11- and G12/13- signaling.   We defined positive coupling if any member of the subfamily scored LogRAi ≥ -1 and negative coupling if all of the members scored LogRAi < -1 (Figure 3A-B). ROC analysis gives AUC = 0.78 (Figure S4A) when considering high-confidence known coupling data and suggested a threshold of LogRAi ≥ -1.0 for defining true couplings.   The score associated to this interaction has a LogRAi ≥ -1.0.

AVPR1B (Vasopressin V1b receptor) up-regulates the activity of GNAI3 by binding.
  Evidence (PMID 31160049; Homo sapiens, HEK-293A cell; GPCR-Ga dataset): Here we systematically quantified ligand-induced interactions between 148 GPCRs and all 11 unique G alpha subunit C-termini. For each receptor, we probed chimeric G alpha subunit activation via a transforming growth factor-alpha (TGF alpha) shedding response in HEK293 cells lacking endogenous Gq/11- and G12/13- signaling.   We defined positive coupling if any member of the subfamily scored LogRAi ≥ -1 and negative coupling if all of the members scored LogRAi < -1 (Figure 3A-B). ROC analysis gives AUC = 0.78 (Figure S4A) when considering high-confidence known coupling data and suggested a threshold of LogRAi ≥ -1.0 for defining true couplings.   The score associated to this interaction has a LogRAi ≥ -1.0.

BDKRB1 (B1 bradykinin receptor) up-regulates the activity of GNAI3 by binding.
  Evidence (PMID 31160049; Homo sapiens, HEK-293A cell; GPCR-Ga dataset): Here we systematically quantified ligand-induced interactions between 148 GPCRs and all 11 unique G alpha subunit C-termini. For each receptor, we probed chimeric G alpha subunit activation via a transforming growth factor-alpha (TGF alpha) shedding response in HEK293 cells lacking endogenous Gq/11- and G12/13- signaling.   We defined positive coupling if any member of the subfamily scored LogRAi ≥ -1 and negative coupling if all of the members scored LogRAi < -1 (Figure 3A-B). ROC analysis gives AUC = 0.78 (Figure S4A) when considering high-confidence known coupling data and suggested a threshold of LogRAi ≥ -1.0 for defining true couplings.   The score associated to this interaction has a LogRAi ≥ -1.0.

BDKRB2 (B2 bradykinin receptor) up-regulates the activity of GNAI3 by binding.
  Evidence (PMID 31160049; Homo sapiens, HEK-293A cell; GPCR-Ga dataset): Here we systematically quantified ligand-induced interactions between 148 GPCRs and all 11 unique G alpha subunit C-termini. For each receptor, we probed chimeric G alpha subunit activation via a transforming growth factor-alpha (TGF alpha) shedding response in HEK293 cells lacking endogenous Gq/11- and G12/13- signaling.   We defined positive coupling if any member of the subfamily scored LogRAi ≥ -1 and negative coupling if all of the members scored LogRAi < -1 (Figure 3A-B). ROC analysis gives AUC = 0.78 (Figure S4A) when considering high-confidence known coupling data and suggested a threshold of LogRAi ≥ -1.0 for defining true couplings.   The score associated to this interaction has a LogRAi ≥ -1.0.

CCKAR (Cholecystokinin receptor type A) up-regulates the activity of GNAI3 by binding.
  Evidence (PMID 31160049; Homo sapiens, HEK-293A cell; GPCR-Ga dataset): Here we systematically quantified ligand-induced interactions between 148 GPCRs and all 11 unique G alpha subunit C-termini. For each receptor, we probed chimeric G alpha subunit activation via a transforming growth factor-alpha (TGF alpha) shedding response in HEK293 cells lacking endogenous Gq/11- and G12/13- signaling.   We defined positive coupling if any member of the subfamily scored LogRAi ≥ -1 and negative coupling if all of the members scored LogRAi < -1 (Figure 3A-B). ROC analysis gives AUC = 0.78 (Figure S4A) when considering high-confidence known coupling data and suggested a threshold of LogRAi ≥ -1.0 for defining true couplings.   The score associated to this interaction has a LogRAi ≥ -1.0.

CCKBR (Gastrin/cholecystokinin type B receptor) up-regulates the activity of GNAI3 by binding.
  Evidence (PMID 31160049; Homo sapiens, HEK-293A cell; GPCR-Ga dataset): Here we systematically quantified ligand-induced interactions between 148 GPCRs and all 11 unique G alpha subunit C-termini. For each receptor, we probed chimeric G alpha subunit activation via a transforming growth factor-alpha (TGF alpha) shedding response in HEK293 cells lacking endogenous Gq/11- and G12/13- signaling.   We defined positive coupling if any member of the subfamily scored LogRAi ≥ -1 and negative coupling if all of the members scored LogRAi < -1 (Figure 3A-B). ROC analysis gives AUC = 0.78 (Figure S4A) when considering high-confidence known coupling data and suggested a threshold of LogRAi ≥ -1.0 for defining true couplings.   The score associated to this interaction has a LogRAi ≥ -1.0.

CHRM1 (Muscarinic acetylcholine receptor M1) up-regulates the activity of GNAI3 by binding.
  Evidence (PMID 31160049; Homo sapiens, HEK-293A cell; GPCR-Ga dataset): Here we systematically quantified ligand-induced interactions between 148 GPCRs and all 11 unique G alpha subunit C-termini. For each receptor, we probed chimeric G alpha subunit activation via a transforming growth factor-alpha (TGF alpha) shedding response in HEK293 cells lacking endogenous Gq/11- and G12/13- signaling.   We defined positive coupling if any member of the subfamily scored LogRAi ≥ -1 and negative coupling if all of the members scored LogRAi < -1 (Figure 3A-B). ROC analysis gives AUC = 0.78 (Figure S4A) when considering high-confidence known coupling data and suggested a threshold of LogRAi ≥ -1.0 for defining true couplings.   The score associated to this interaction has a LogRAi ≥ -1.0.

CHRM2 (Muscarinic acetylcholine receptor M2) up-regulates the activity of GNAI3 by binding.
  Evidence (PMID 31160049; Homo sapiens, HEK-293A cell; GPCR-Ga dataset): Here we systematically quantified ligand-induced interactions between 148 GPCRs and all 11 unique G alpha subunit C-termini. For each receptor, we probed chimeric G alpha subunit activation via a transforming growth factor-alpha (TGF alpha) shedding response in HEK293 cells lacking endogenous Gq/11- and G12/13- signaling.   We defined positive coupling if any member of the subfamily scored LogRAi ≥ -1 and negative coupling if all of the members scored LogRAi < -1 (Figure 3A-B). ROC analysis gives AUC = 0.78 (Figure S4A) when considering high-confidence known coupling data and suggested a threshold of LogRAi ≥ -1.0 for defining true couplings.   The score associated to this interaction has a LogRAi ≥ -1.0.

CHRM3 (Muscarinic acetylcholine receptor M3) up-regulates the activity of GNAI3 by binding.
  Evidence (PMID 31160049; Homo sapiens; GPCR-Ga dataset): Here we systematically quantified ligand-induced interactions between 148 GPCRs and all 11 unique G alpha subunit C-termini. For each receptor, we probed chimeric G alpha subunit activation via a transforming growth factor-alpha (TGF alpha) shedding response in HEK293 cells lacking endogenous Gq/11- and G12/13- signaling.   We defined positive coupling if any member of the subfamily scored LogRAi ≥ -1 and negative coupling if all of the members scored LogRAi < -1 (Figure 3A-B). ROC analysis gives AUC = 0.78 (Figure S4A) when considering high-confidence known coupling data and suggested a threshold of LogRAi ≥ -1.0 for defining true couplings.   The score associated to this interaction has a LogRAi ≥ -1.0.

CHRM4 (Muscarinic acetylcholine receptor M4) up-regulates the activity of GNAI3 by binding.
  Evidence (PMID 31160049; Homo sapiens, HEK-293A cell; GPCR-Ga dataset): Here we systematically quantified ligand-induced interactions between 148 GPCRs and all 11 unique G alpha subunit C-termini. For each receptor, we probed chimeric G alpha subunit activation via a transforming growth factor-alpha (TGF alpha) shedding response in HEK293 cells lacking endogenous Gq/11- and G12/13- signaling.   We defined positive coupling if any member of the subfamily scored LogRAi ≥ -1 and negative coupling if all of the members scored LogRAi < -1 (Figure 3A-B). ROC analysis gives AUC = 0.78 (Figure S4A) when considering high-confidence known coupling data and suggested a threshold of LogRAi ≥ -1.0 for defining true couplings.   The score associated to this interaction has a LogRAi ≥ -1.0.

CHRM5 (Muscarinic acetylcholine receptor M5) up-regulates the activity of GNAI3 by binding.
  Evidence (PMID 31160049; Homo sapiens; GPCR-Ga dataset): Here we systematically quantified ligand-induced interactions between 148 GPCRs and all 11 unique G alpha subunit C-termini. For each receptor, we probed chimeric G alpha subunit activation via a transforming growth factor-alpha (TGF alpha) shedding response in HEK293 cells lacking endogenous Gq/11- and G12/13- signaling.   We defined positive coupling if any member of the subfamily scored LogRAi ≥ -1 and negative coupling if all of the members scored LogRAi < -1 (Figure 3A-B). ROC analysis gives AUC = 0.78 (Figure S4A) when considering high-confidence known coupling data and suggested a threshold of LogRAi ≥ -1.0 for defining true couplings.   The score associated to this interaction has a LogRAi ≥ -1.0.

CNR1 (Cannabinoid receptor 1) up-regulates the activity of GNAI3 by binding.
  Evidence (PMID 31160049; Homo sapiens; GPCR-Ga dataset): Here we systematically quantified ligand-induced interactions between 148 GPCRs and all 11 unique G alpha subunit C-termini. For each receptor, we probed chimeric G alpha subunit activation via a transforming growth factor-alpha (TGF alpha) shedding response in HEK293 cells lacking endogenous Gq/11- and G12/13- signaling.   We defined positive coupling if any member of the subfamily scored LogRAi ≥ -1 and negative coupling if all of the members scored LogRAi < -1 (Figure 3A-B). ROC analysis gives AUC = 0.78 (Figure S4A) when considering high-confidence known coupling data and suggested a threshold of LogRAi ≥ -1.0 for defining true couplings.   The score associated to this interaction has a LogRAi ≥ -1.0.

CNR2 (Cannabinoid receptor 2) up-regulates the activity of GNAI3 by binding.
  Evidence (PMID 31160049; Homo sapiens, HEK-293A cell; GPCR-Ga dataset): Here we systematically quantified ligand-induced interactions between 148 GPCRs and all 11 unique G alpha subunit C-termini. For each receptor, we probed chimeric G alpha subunit activation via a transforming growth factor-alpha (TGF alpha) shedding response in HEK293 cells lacking endogenous Gq/11- and G12/13- signaling.   We defined positive coupling if any member of the subfamily scored LogRAi ≥ -1 and negative coupling if all of the members scored LogRAi < -1 (Figure 3A-B). ROC analysis gives AUC = 0.78 (Figure S4A) when considering high-confidence known coupling data and suggested a threshold of LogRAi ≥ -1.0 for defining true couplings.   The score associated to this interaction has a LogRAi ≥ -1.0.

CXCR4 (C-X-C chemokine receptor type 4) up-regulates the activity of GNAI3 by binding.
  Evidence (PMID 33073183; Homo sapiens, HEK-293 cell): Using this model, we have reported that CXCL12 activates Gi1, Gi2, or Gi3 heterotrimeric G proteins in a concentration-dependent manner

CYSLTR1 (Cysteinyl leukotriene receptor 1) up-regulates the activity of GNAI3 by binding.
  Evidence (PMID 31160049; Homo sapiens, HEK-293A cell; GPCR-Ga dataset): Here we systematically quantified ligand-induced interactions between 148 GPCRs and all 11 unique G alpha subunit C-termini. For each receptor, we probed chimeric G alpha subunit activation via a transforming growth factor-alpha (TGF alpha) shedding response in HEK293 cells lacking endogenous Gq/11- and G12/13- signaling.   We defined positive coupling if any member of the subfamily scored LogRAi ≥ -1 and negative coupling if all of the members scored LogRAi < -1 (Figure 3A-B). ROC analysis gives AUC = 0.78 (Figure S4A) when considering high-confidence known coupling data and suggested a threshold of LogRAi ≥ -1.0 for defining true couplings.   The score associated to this interaction has a LogRAi ≥ -1.0.

CYSLTR2 (Cysteinyl leukotriene receptor 2) up-regulates the activity of GNAI3 by binding.
  Evidence (PMID 31160049; Homo sapiens, HEK-293A cell; GPCR-Ga dataset): Here we systematically quantified ligand-induced interactions between 148 GPCRs and all 11 unique G alpha subunit C-termini. For each receptor, we probed chimeric G alpha subunit activation via a transforming growth factor-alpha (TGF alpha) shedding response in HEK293 cells lacking endogenous Gq/11- and G12/13- signaling.   We defined positive coupling if any member of the subfamily scored LogRAi ≥ -1 and negative coupling if all of the members scored LogRAi < -1 (Figure 3A-B). ROC analysis gives AUC = 0.78 (Figure S4A) when considering high-confidence known coupling data and suggested a threshold of LogRAi ≥ -1.0 for defining true couplings.   The score associated to this interaction has a LogRAi ≥ -1.0.

DRD1 (Dopamine receptor D1) up-regulates the activity of GNAI3 by binding.
  Evidence (PMID 31160049; Homo sapiens, HEK-293A cell; GPCR-Ga dataset): Here we systematically quantified ligand-induced interactions between 148 GPCRs and all 11 unique G alpha subunit C-termini. For each receptor, we probed chimeric G alpha subunit activation via a transforming growth factor-alpha (TGF alpha) shedding response in HEK293 cells lacking endogenous Gq/11- and G12/13- signaling.   We defined positive coupling if any member of the subfamily scored LogRAi ≥ -1 and negative coupling if all of the members scored LogRAi < -1 (Figure 3A-B). ROC analysis gives AUC = 0.78 (Figure S4A) when considering high-confidence known coupling data and suggested a threshold of LogRAi ≥ -1.0 for defining true couplings.   The score associated to this interaction has a LogRAi ≥ -1.0.

DRD2 (Dopamine receptor D2) up-regulates the activity of GNAI3 by binding.
  Evidence (PMID 31160049; Homo sapiens, HEK-293A cell; GPCR-Ga dataset): Here we systematically quantified ligand-induced interactions between 148 GPCRs and all 11 unique G alpha subunit C-termini. For each receptor, we probed chimeric G alpha subunit activation via a transforming growth factor-alpha (TGF alpha) shedding response in HEK293 cells lacking endogenous Gq/11- and G12/13- signaling.   We defined positive coupling if any member of the subfamily scored LogRAi ≥ -1 and negative coupling if all of the members scored LogRAi < -1 (Figure 3A-B). ROC analysis gives AUC = 0.78 (Figure S4A) when considering high-confidence known coupling data and suggested a threshold of LogRAi ≥ -1.0 for defining true couplings.   The score associated to this interaction has a LogRAi ≥ -1.0.

DRD3 (Dopamine receptor D3) up-regulates the activity of GNAI3 by binding.
  Evidence (PMID 31160049; Homo sapiens, HEK-293A cell; GPCR-Ga dataset): Here we systematically quantified ligand-induced interactions between 148 GPCRs and all 11 unique G alpha subunit C-termini. For each receptor, we probed chimeric G alpha subunit activation via a transforming growth factor-alpha (TGF alpha) shedding response in HEK293 cells lacking endogenous Gq/11- and G12/13- signaling.   We defined positive coupling if any member of the subfamily scored LogRAi ≥ -1 and negative coupling if all of the members scored LogRAi < -1 (Figure 3A-B). ROC analysis gives AUC = 0.78 (Figure S4A) when considering high-confidence known coupling data and suggested a threshold of LogRAi ≥ -1.0 for defining true couplings.   The score associated to this interaction has a LogRAi ≥ -1.0.

DRD4 (Dopamine receptor D4) up-regulates the activity of GNAI3 by binding.
  Evidence (PMID 31160049; Homo sapiens, HEK-293A cell; GPCR-Ga dataset): Here we systematically quantified ligand-induced interactions between 148 GPCRs and all 11 unique G alpha subunit C-termini. For each receptor, we probed chimeric G alpha subunit activation via a transforming growth factor-alpha (TGF alpha) shedding response in HEK293 cells lacking endogenous Gq/11- and G12/13- signaling.   We defined positive coupling if any member of the subfamily scored LogRAi ≥ -1 and negative coupling if all of the members scored LogRAi < -1 (Figure 3A-B). ROC analysis gives AUC = 0.78 (Figure S4A) when considering high-confidence known coupling data and suggested a threshold of LogRAi ≥ -1.0 for defining true couplings.   The score associated to this interaction has a LogRAi ≥ -1.0.

DRD5 (Dopamine receptor D5) up-regulates the activity of GNAI3 by binding.
  Evidence (PMID 31160049; Homo sapiens; GPCR-Ga dataset): Here we systematically quantified ligand-induced interactions between 148 GPCRs and all 11 unique G alpha subunit C-termini. For each receptor, we probed chimeric G alpha subunit activation via a transforming growth factor-alpha (TGF alpha) shedding response in HEK293 cells lacking endogenous Gq/11- and G12/13- signaling.   We defined positive coupling if any member of the subfamily scored LogRAi ≥ -1 and negative coupling if all of the members scored LogRAi < -1 (Figure 3A-B). ROC analysis gives AUC = 0.78 (Figure S4A) when considering high-confidence known coupling data and suggested a threshold of LogRAi ≥ -1.0 for defining true couplings.   The score associated to this interaction has a LogRAi ≥ -1.0.

EDNRA (Endothelin-1 receptor) up-regulates the activity of GNAI3 by binding.
  Evidence (PMID 31160049; Homo sapiens, HEK-293A cell; GPCR-Ga dataset): Here we systematically quantified ligand-induced interactions between 148 GPCRs and all 11 unique G alpha subunit C-termini. For each receptor, we probed chimeric G alpha subunit activation via a transforming growth factor-alpha (TGF alpha) shedding response in HEK293 cells lacking endogenous Gq/11- and G12/13- signaling.   We defined positive coupling if any member of the subfamily scored LogRAi ≥ -1 and negative coupling if all of the members scored LogRAi < -1 (Figure 3A-B). ROC analysis gives AUC = 0.78 (Figure S4A) when considering high-confidence known coupling data and suggested a threshold of LogRAi ≥ -1.0 for defining true couplings.   The score associated to this interaction has a LogRAi ≥ -1.0.

EDNRB (Endothelin receptor type B) up-regulates the activity of GNAI3 by binding.
  Evidence (PMID 31160049; Homo sapiens, HEK-293A cell; GPCR-Ga dataset): Here we systematically quantified ligand-induced interactions between 148 GPCRs and all 11 unique G alpha subunit C-termini. For each receptor, we probed chimeric G alpha subunit activation via a transforming growth factor-alpha (TGF alpha) shedding response in HEK293 cells lacking endogenous Gq/11- and G12/13- signaling.   We defined positive coupling if any member of the subfamily scored LogRAi ≥ -1 and negative coupling if all of the members scored LogRAi < -1 (Figure 3A-B). ROC analysis gives AUC = 0.78 (Figure S4A) when considering high-confidence known coupling data and suggested a threshold of LogRAi ≥ -1.0 for defining true couplings.   The score associated to this interaction has a LogRAi ≥ -1.0.

F2R (Proteinase-activated receptor 1) up-regulates the activity of GNAI3 by binding.
  Evidence (PMID 31160049; Homo sapiens; GPCR-Ga dataset): Here we systematically quantified ligand-induced interactions between 148 GPCRs and all 11 unique G alpha subunit C-termini. For each receptor, we probed chimeric G alpha subunit activation via a transforming growth factor-alpha (TGF alpha) shedding response in HEK293 cells lacking endogenous Gq/11- and G12/13- signaling.   We defined positive coupling if any member of the subfamily scored LogRAi ≥ -1 and negative coupling if all of the members scored LogRAi < -1 (Figure 3A-B). ROC analysis gives AUC = 0.78 (Figure S4A) when considering high-confidence known coupling data and suggested a threshold of LogRAi ≥ -1.0 for defining true couplings.   The score associated to this interaction has a LogRAi ≥ -1.0.

F2RL1 (Proteinase-activated receptor 2) up-regulates the activity of GNAI3 by binding.
  Evidence (PMID 31160049; Homo sapiens, HEK-293A cell; GPCR-Ga dataset): Here we systematically quantified ligand-induced interactions between 148 GPCRs and all 11 unique G alpha subunit C-termini. For each receptor, we probed chimeric G alpha subunit activation via a transforming growth factor-alpha (TGF alpha) shedding response in HEK293 cells lacking endogenous Gq/11- and G12/13- signaling.   We defined positive coupling if any member of the subfamily scored LogRAi ≥ -1 and negative coupling if all of the members scored LogRAi < -1 (Figure 3A-B). ROC analysis gives AUC = 0.78 (Figure S4A) when considering high-confidence known coupling data and suggested a threshold of LogRAi ≥ -1.0 for defining true couplings.   The score associated to this interaction has a LogRAi ≥ -1.0.

F2RL2 (Proteinase-activated receptor 3) up-regulates the activity of GNAI3 by binding.
  Evidence (PMID 31160049; Homo sapiens, HEK-293A cell; GPCR-Ga dataset): Here we systematically quantified ligand-induced interactions between 148 GPCRs and all 11 unique G alpha subunit C-termini. For each receptor, we probed chimeric G alpha subunit activation via a transforming growth factor-alpha (TGF alpha) shedding response in HEK293 cells lacking endogenous Gq/11- and G12/13- signaling.   We defined positive coupling if any member of the subfamily scored LogRAi ≥ -1 and negative coupling if all of the members scored LogRAi < -1 (Figure 3A-B). ROC analysis gives AUC = 0.78 (Figure S4A) when considering high-confidence known coupling data and suggested a threshold of LogRAi ≥ -1.0 for defining true couplings.   The score associated to this interaction has a LogRAi ≥ -1.0.

F2RL3 (Proteinase-activated receptor 4) up-regulates the activity of GNAI3 by binding.
  Evidence (PMID 31160049; Homo sapiens, HEK-293A cell; GPCR-Ga dataset): Here we systematically quantified ligand-induced interactions between 148 GPCRs and all 11 unique G alpha subunit C-termini. For each receptor, we probed chimeric G alpha subunit activation via a transforming growth factor-alpha (TGF alpha) shedding response in HEK293 cells lacking endogenous Gq/11- and G12/13- signaling.   We defined positive coupling if any member of the subfamily scored LogRAi ≥ -1 and negative coupling if all of the members scored LogRAi < -1 (Figure 3A-B). ROC analysis gives AUC = 0.78 (Figure S4A) when considering high-confidence known coupling data and suggested a threshold of LogRAi ≥ -1.0 for defining true couplings.   The score associated to this interaction has a LogRAi ≥ -1.0.

FFAR3 (Free fatty acid receptor 3) up-regulates the activity of GNAI3 by binding.
  Evidence (PMID 31160049; Homo sapiens; GPCR-Ga dataset): Here we systematically quantified ligand-induced interactions between 148 GPCRs and all 11 unique G alpha subunit C-termini. For each receptor, we probed chimeric G alpha subunit activation via a transforming growth factor-alpha (TGF alpha) shedding response in HEK293 cells lacking endogenous Gq/11- and G12/13- signaling.   We defined positive coupling if any member of the subfamily scored LogRAi ≥ -1 and negative coupling if all of the members scored LogRAi < -1 (Figure 3A-B). ROC analysis gives AUC = 0.78 (Figure S4A) when considering high-confidence known coupling data and suggested a threshold of LogRAi ≥ -1.0 for defining true couplings.   The score associated to this interaction has a LogRAi ≥ -1.0.

FFAR4 (Free fatty acid receptor 4) up-regulates the activity of GNAI3 by binding.
  Evidence (PMID 31160049; Homo sapiens, HEK-293A cell; GPCR-Ga dataset): Here we systematically quantified ligand-induced interactions between 148 GPCRs and all 11 unique G alpha subunit C-termini. For each receptor, we probed chimeric G alpha subunit activation via a transforming growth factor-alpha (TGF alpha) shedding response in HEK293 cells lacking endogenous Gq/11- and G12/13- signaling.   We defined positive coupling if any member of the subfamily scored LogRAi ≥ -1 and negative coupling if all of the members scored LogRAi < -1 (Figure 3A-B). ROC analysis gives AUC = 0.78 (Figure S4A) when considering high-confidence known coupling data and suggested a threshold of LogRAi ≥ -1.0 for defining true couplings.   The score associated to this interaction has a LogRAi ≥ -1.0.

FPR1 (N-formyl peptide receptor 1) up-regulates the activity of GNAI3 by binding.
  Evidence (PMID 31160049; Homo sapiens, HEK-293A cell; GPCR-Ga dataset): Here we systematically quantified ligand-induced interactions between 148 GPCRs and all 11 unique G alpha subunit C-termini. For each receptor, we probed chimeric G alpha subunit activation via a transforming growth factor-alpha (TGF alpha) shedding response in HEK293 cells lacking endogenous Gq/11- and G12/13- signaling.   We defined positive coupling if any member of the subfamily scored LogRAi ≥ -1 and negative coupling if all of the members scored LogRAi < -1 (Figure 3A-B). ROC analysis gives AUC = 0.78 (Figure S4A) when considering high-confidence known coupling data and suggested a threshold of LogRAi ≥ -1.0 for defining true couplings.   The score associated to this interaction has a LogRAi ≥ -1.0.

FPR2 (N-formyl peptide receptor 2) up-regulates the activity of GNAI3 by binding.
  Evidence (PMID 31160049; Homo sapiens; GPCR-Ga dataset): Here we systematically quantified ligand-induced interactions between 148 GPCRs and all 11 unique G alpha subunit C-termini. For each receptor, we probed chimeric G alpha subunit activation via a transforming growth factor-alpha (TGF alpha) shedding response in HEK293 cells lacking endogenous Gq/11- and G12/13- signaling.   We defined positive coupling if any member of the subfamily scored LogRAi ≥ -1 and negative coupling if all of the members scored LogRAi < -1 (Figure 3A-B). ROC analysis gives AUC = 0.78 (Figure S4A) when considering high-confidence known coupling data and suggested a threshold of LogRAi ≥ -1.0 for defining true couplings.   The score associated to this interaction has a LogRAi ≥ -1.0.

GALR1 (Galanin receptor type 1) up-regulates the activity of GNAI3 by binding.
  Evidence (PMID 31160049; Homo sapiens, HEK-293A cell; GPCR-Ga dataset): Here we systematically quantified ligand-induced interactions between 148 GPCRs and all 11 unique G alpha subunit C-termini. For each receptor, we probed chimeric G alpha subunit activation via a transforming growth factor-alpha (TGF alpha) shedding response in HEK293 cells lacking endogenous Gq/11- and G12/13- signaling.   We defined positive coupling if any member of the subfamily scored LogRAi ≥ -1 and negative coupling if all of the members scored LogRAi < -1 (Figure 3A-B). ROC analysis gives AUC = 0.78 (Figure S4A) when considering high-confidence known coupling data and suggested a threshold of LogRAi ≥ -1.0 for defining true couplings.   The score associated to this interaction has a LogRAi ≥ -1.0.

GALR2 (Galanin receptor type 2) up-regulates the activity of GNAI3 by binding.
  Evidence (PMID 31160049; Homo sapiens, HEK-293A cell; GPCR-Ga dataset): Here we systematically quantified ligand-induced interactions between 148 GPCRs and all 11 unique G alpha subunit C-termini. For each receptor, we probed chimeric G alpha subunit activation via a transforming growth factor-alpha (TGF alpha) shedding response in HEK293 cells lacking endogenous Gq/11- and G12/13- signaling.   We defined positive coupling if any member of the subfamily scored LogRAi ≥ -1 and negative coupling if all of the members scored LogRAi < -1 (Figure 3A-B). ROC analysis gives AUC = 0.78 (Figure S4A) when considering high-confidence known coupling data and suggested a threshold of LogRAi ≥ -1.0 for defining true couplings.   The score associated to this interaction has a LogRAi ≥ -1.0.

GALR3 (Galanin receptor type 3) up-regulates the activity of GNAI3 by binding.
  Evidence (PMID 31160049; Homo sapiens, HEK-293A cell; GPCR-Ga dataset): Here we systematically quantified ligand-induced interactions between 148 GPCRs and all 11 unique G alpha subunit C-termini. For each receptor, we probed chimeric G alpha subunit activation via a transforming growth factor-alpha (TGF alpha) shedding response in HEK293 cells lacking endogenous Gq/11- and G12/13- signaling.   We defined positive coupling if any member of the subfamily scored LogRAi ≥ -1 and negative coupling if all of the members scored LogRAi < -1 (Figure 3A-B). ROC analysis gives AUC = 0.78 (Figure S4A) when considering high-confidence known coupling data and suggested a threshold of LogRAi ≥ -1.0 for defining true couplings.   The score associated to this interaction has a LogRAi ≥ -1.0.

GHSR (Growth hormone secretagogue receptor type 1) up-regulates the activity of GNAI3 by binding.
  Evidence (PMID 31160049; Homo sapiens, HEK-293A cell; GPCR-Ga dataset): Here we systematically quantified ligand-induced interactions between 148 GPCRs and all 11 unique G alpha subunit C-termini. For each receptor, we probed chimeric G alpha subunit activation via a transforming growth factor-alpha (TGF alpha) shedding response in HEK293 cells lacking endogenous Gq/11- and G12/13- signaling.   We defined positive coupling if any member of the subfamily scored LogRAi ≥ -1 and negative coupling if all of the members scored LogRAi < -1 (Figure 3A-B). ROC analysis gives AUC = 0.78 (Figure S4A) when considering high-confidence known coupling data and suggested a threshold of LogRAi ≥ -1.0 for defining true couplings.   The score associated to this interaction has a LogRAi ≥ -1.0.

GNRHR (Gonadotropin-releasing hormone receptor) up-regulates the activity of GNAI3 by binding.
  Evidence (PMID 31160049; Homo sapiens, HEK-293A cell; GPCR-Ga dataset): Here we systematically quantified ligand-induced interactions between 148 GPCRs and all 11 unique G alpha subunit C-termini. For each receptor, we probed chimeric G alpha subunit activation via a transforming growth factor-alpha (TGF alpha) shedding response in HEK293 cells lacking endogenous Gq/11- and G12/13- signaling.   We defined positive coupling if any member of the subfamily scored LogRAi ≥ -1 and negative coupling if all of the members scored LogRAi < -1 (Figure 3A-B). ROC analysis gives AUC = 0.78 (Figure S4A) when considering high-confidence known coupling data and suggested a threshold of LogRAi ≥ -1.0 for defining true couplings.   The score associated to this interaction has a LogRAi ≥ -1.0.

GPR119 (Glucose-dependent insulinotropic receptor) up-regulates the activity of GNAI3 by binding.
  Evidence (PMID 31160049; Homo sapiens, HEK-293A cell; GPCR-Ga dataset): Here we systematically quantified ligand-induced interactions between 148 GPCRs and all 11 unique G alpha subunit C-termini. For each receptor, we probed chimeric G alpha subunit activation via a transforming growth factor-alpha (TGF alpha) shedding response in HEK293 cells lacking endogenous Gq/11- and G12/13- signaling.   We defined positive coupling if any member of the subfamily scored LogRAi ≥ -1 and negative coupling if all of the members scored LogRAi < -1 (Figure 3A-B). ROC analysis gives AUC = 0.78 (Figure S4A) when considering high-confidence known coupling data and suggested a threshold of LogRAi ≥ -1.0 for defining true couplings.   The score associated to this interaction has a LogRAi ≥ -1.0.

GPR132 (Probable G protein-coupled receptor 132) up-regulates the activity of GNAI3 by binding.
  Evidence (PMID 31160049; Homo sapiens, HEK-293A cell; GPCR-Ga dataset): Here we systematically quantified ligand-induced interactions between 148 GPCRs and all 11 unique G alpha subunit C-termini. For each receptor, we probed chimeric G alpha subunit activation via a transforming growth factor-alpha (TGF alpha) shedding response in HEK293 cells lacking endogenous Gq/11- and G12/13- signaling.   We defined positive coupling if any member of the subfamily scored LogRAi ≥ -1 and negative coupling if all of the members scored LogRAi < -1 (Figure 3A-B). ROC analysis gives AUC = 0.78 (Figure S4A) when considering high-confidence known coupling data and suggested a threshold of LogRAi ≥ -1.0 for defining true couplings.   The score associated to this interaction has a LogRAi ≥ -1.0.

GPR17 (Uracil nucleotide/cysteinyl leukotriene receptor) up-regulates the activity of GNAI3 by binding.
  Evidence (PMID 31160049; Homo sapiens, HEK-293A cell; GPCR-Ga dataset): Here we systematically quantified ligand-induced interactions between 148 GPCRs and all 11 unique G alpha subunit C-termini. For each receptor, we probed chimeric G alpha subunit activation via a transforming growth factor-alpha (TGF alpha) shedding response in HEK293 cells lacking endogenous Gq/11- and G12/13- signaling.   We defined positive coupling if any member of the subfamily scored LogRAi ≥ -1 and negative coupling if all of the members scored LogRAi < -1 (Figure 3A-B). ROC analysis gives AUC = 0.78 (Figure S4A) when considering high-confidence known coupling data and suggested a threshold of LogRAi ≥ -1.0 for defining true couplings.   The score associated to this interaction has a LogRAi ≥ -1.0.

GPR183 (G protein-coupled receptor 183) up-regulates the activity of GNAI3 by binding.
  Evidence (PMID 31160049; Homo sapiens, HEK-293A cell; GPCR-Ga dataset): Here we systematically quantified ligand-induced interactions between 148 GPCRs and all 11 unique G alpha subunit C-termini. For each receptor, we probed chimeric G alpha subunit activation via a transforming growth factor-alpha (TGF alpha) shedding response in HEK293 cells lacking endogenous Gq/11- and G12/13- signaling.   We defined positive coupling if any member of the subfamily scored LogRAi ≥ -1 and negative coupling if all of the members scored LogRAi < -1 (Figure 3A-B). ROC analysis gives AUC = 0.78 (Figure S4A) when considering high-confidence known coupling data and suggested a threshold of LogRAi ≥ -1.0 for defining true couplings.   The score associated to this interaction has a LogRAi ≥ -1.0.

GPR34 (Probable G protein-coupled receptor 34) up-regulates the activity of GNAI3 by binding.
  Evidence (PMID 31160049; Homo sapiens, HEK-293A cell; GPCR-Ga dataset): Here we systematically quantified ligand-induced interactions between 148 GPCRs and all 11 unique G alpha subunit C-termini. For each receptor, we probed chimeric G alpha subunit activation via a transforming growth factor-alpha (TGF alpha) shedding response in HEK293 cells lacking endogenous Gq/11- and G12/13- signaling.   We defined positive coupling if any member of the subfamily scored LogRAi ≥ -1 and negative coupling if all of the members scored LogRAi < -1 (Figure 3A-B). ROC analysis gives AUC = 0.78 (Figure S4A) when considering high-confidence known coupling data and suggested a threshold of LogRAi ≥ -1.0 for defining true couplings.   The score associated to this interaction has a LogRAi ≥ -1.0.

GPR35 (G protein-coupled receptor 35) up-regulates the activity of GNAI3 by binding.
  Evidence (PMID 31160049; Homo sapiens, HEK-293A cell; GPCR-Ga dataset): Here we systematically quantified ligand-induced interactions between 148 GPCRs and all 11 unique G alpha subunit C-termini. For each receptor, we probed chimeric G alpha subunit activation via a transforming growth factor-alpha (TGF alpha) shedding response in HEK293 cells lacking endogenous Gq/11- and G12/13- signaling.   We defined positive coupling if any member of the subfamily scored LogRAi ≥ -1 and negative coupling if all of the members scored LogRAi < -1 (Figure 3A-B). ROC analysis gives AUC = 0.78 (Figure S4A) when considering high-confidence known coupling data and suggested a threshold of LogRAi ≥ -1.0 for defining true couplings.   The score associated to this interaction has a LogRAi ≥ -1.0.

GPR84 (G protein-coupled receptor 84) up-regulates the activity of GNAI3 by binding.
  Evidence (PMID 31160049; Homo sapiens, HEK-293A cell; GPCR-Ga dataset): Here we systematically quantified ligand-induced interactions between 148 GPCRs and all 11 unique G alpha subunit C-termini. For each receptor, we probed chimeric G alpha subunit activation via a transforming growth factor-alpha (TGF alpha) shedding response in HEK293 cells lacking endogenous Gq/11- and G12/13- signaling.   We defined positive coupling if any member of the subfamily scored LogRAi ≥ -1 and negative coupling if all of the members scored LogRAi < -1 (Figure 3A-B). ROC analysis gives AUC = 0.78 (Figure S4A) when considering high-confidence known coupling data and suggested a threshold of LogRAi ≥ -1.0 for defining true couplings.   The score associated to this interaction has a LogRAi ≥ -1.0.

GRPR (Gastrin-releasing peptide receptor) up-regulates the activity of GNAI3 by binding.
  Evidence (PMID 31160049; Homo sapiens, HEK-293A cell; GPCR-Ga dataset): Here we systematically quantified ligand-induced interactions between 148 GPCRs and all 11 unique G alpha subunit C-termini. For each receptor, we probed chimeric G alpha subunit activation via a transforming growth factor-alpha (TGF alpha) shedding response in HEK293 cells lacking endogenous Gq/11- and G12/13- signaling.   We defined positive coupling if any member of the subfamily scored LogRAi ≥ -1 and negative coupling if all of the members scored LogRAi < -1 (Figure 3A-B). ROC analysis gives AUC = 0.78 (Figure S4A) when considering high-confidence known coupling data and suggested a threshold of LogRAi ≥ -1.0 for defining true couplings.   The score associated to this interaction has a LogRAi ≥ -1.0.

HCRTR1 (Orexin/Hypocretin receptor type 1) up-regulates the activity of GNAI3 by binding.
  Evidence (PMID 31160049; Homo sapiens, HEK-293A cell; GPCR-Ga dataset): Here we systematically quantified ligand-induced interactions between 148 GPCRs and all 11 unique G alpha subunit C-termini. For each receptor, we probed chimeric G alpha subunit activation via a transforming growth factor-alpha (TGF alpha) shedding response in HEK293 cells lacking endogenous Gq/11- and G12/13- signaling.   We defined positive coupling if any member of the subfamily scored LogRAi ≥ -1 and negative coupling if all of the members scored LogRAi < -1 (Figure 3A-B). ROC analysis gives AUC = 0.78 (Figure S4A) when considering high-confidence known coupling data and suggested a threshold of LogRAi ≥ -1.0 for defining true couplings.   The score associated to this interaction has a LogRAi ≥ -1.0.

HCRTR2 (Orexin receptor type 2) up-regulates the activity of GNAI3 by binding.
  Evidence (PMID 31160049; Homo sapiens, HEK-293A cell; GPCR-Ga dataset): Here we systematically quantified ligand-induced interactions between 148 GPCRs and all 11 unique G alpha subunit C-termini. For each receptor, we probed chimeric G alpha subunit activation via a transforming growth factor-alpha (TGF alpha) shedding response in HEK293 cells lacking endogenous Gq/11- and G12/13- signaling.   We defined positive coupling if any member of the subfamily scored LogRAi ≥ -1 and negative coupling if all of the members scored LogRAi < -1 (Figure 3A-B). ROC analysis gives AUC = 0.78 (Figure S4A) when considering high-confidence known coupling data and suggested a threshold of LogRAi ≥ -1.0 for defining true couplings.   The score associated to this interaction has a LogRAi ≥ -1.0.

HRH1 (Histamine H1 receptor) up-regulates the activity of GNAI3 by binding.
  Evidence (PMID 31160049; Homo sapiens, HEK-293A cell; GPCR-Ga dataset): Here we systematically quantified ligand-induced interactions between 148 GPCRs and all 11 unique G alpha subunit C-termini. For each receptor, we probed chimeric G alpha subunit activation via a transforming growth factor-alpha (TGF alpha) shedding response in HEK293 cells lacking endogenous Gq/11- and G12/13- signaling.   We defined positive coupling if any member of the subfamily scored LogRAi ≥ -1 and negative coupling if all of the members scored LogRAi < -1 (Figure 3A-B). ROC analysis gives AUC = 0.78 (Figure S4A) when considering high-confidence known coupling data and suggested a threshold of LogRAi ≥ -1.0 for defining true couplings.   The score associated to this interaction has a LogRAi ≥ -1.0.

HRH2 (Histamine H2 receptor) up-regulates the activity of GNAI3 by binding.
  Evidence (PMID 31160049; Homo sapiens, HEK-293A cell; GPCR-Ga dataset): Here we systematically quantified ligand-induced interactions between 148 GPCRs and all 11 unique G alpha subunit C-termini. For each receptor, we probed chimeric G alpha subunit activation via a transforming growth factor-alpha (TGF alpha) shedding response in HEK293 cells lacking endogenous Gq/11- and G12/13- signaling.   We defined positive coupling if any member of the subfamily scored LogRAi ≥ -1 and negative coupling if all of the members scored LogRAi < -1 (Figure 3A-B). ROC analysis gives AUC = 0.78 (Figure S4A) when considering high-confidence known coupling data and suggested a threshold of LogRAi ≥ -1.0 for defining true couplings.   The score associated to this interaction has a LogRAi ≥ -1.0.

HRH3 (Histamine H3 receptor) up-regulates the activity of GNAI3 by binding.
  Evidence (PMID 31160049; Homo sapiens, HEK-293A cell; GPCR-Ga dataset): Here we systematically quantified ligand-induced interactions between 148 GPCRs and all 11 unique G alpha subunit C-termini. For each receptor, we probed chimeric G alpha subunit activation via a transforming growth factor-alpha (TGF alpha) shedding response in HEK293 cells lacking endogenous Gq/11- and G12/13- signaling.   We defined positive coupling if any member of the subfamily scored LogRAi ≥ -1 and negative coupling if all of the members scored LogRAi < -1 (Figure 3A-B). ROC analysis gives AUC = 0.78 (Figure S4A) when considering high-confidence known coupling data and suggested a threshold of LogRAi ≥ -1.0 for defining true couplings.   The score associated to this interaction has a LogRAi ≥ -1.0.

HRH4 (Histamine H4 receptor) up-regulates the activity of GNAI3 by binding.
  Evidence (PMID 31160049; Homo sapiens, HEK-293A cell; GPCR-Ga dataset): Here we systematically quantified ligand-induced interactions between 148 GPCRs and all 11 unique G alpha subunit C-termini. For each receptor, we probed chimeric G alpha subunit activation via a transforming growth factor-alpha (TGF alpha) shedding response in HEK293 cells lacking endogenous Gq/11- and G12/13- signaling.   We defined positive coupling if any member of the subfamily scored LogRAi ≥ -1 and negative coupling if all of the members scored LogRAi < -1 (Figure 3A-B). ROC analysis gives AUC = 0.78 (Figure S4A) when considering high-confidence known coupling data and suggested a threshold of LogRAi ≥ -1.0 for defining true couplings.   The score associated to this interaction has a LogRAi ≥ -1.0.

HTR1A (5-hydroxytryptamine receptor 1A) up-regulates the activity of GNAI3 by binding.
  Evidence (PMID 31160049; Homo sapiens; GPCR-Ga dataset): Here we systematically quantified ligand-induced interactions between 148 GPCRs and all 11 unique G alpha subunit C-termini. For each receptor, we probed chimeric G alpha subunit activation via a transforming growth factor-alpha (TGF alpha) shedding response in HEK293 cells lacking endogenous Gq/11- and G12/13- signaling.   We defined positive coupling if any member of the subfamily scored LogRAi ≥ -1 and negative coupling if all of the members scored LogRAi < -1 (Figure 3A-B). ROC analysis gives AUC = 0.78 (Figure S4A) when considering high-confidence known coupling data and suggested a threshold of LogRAi ≥ -1.0 for defining true couplings.   The score associated to this interaction has a LogRAi ≥ -1.0.

HTR1B (5-hydroxytryptamine receptor 1B) up-regulates the activity of GNAI3 by binding.
  Evidence (PMID 31160049; Homo sapiens, HEK-293A cell; GPCR-Ga dataset): Here we systematically quantified ligand-induced interactions between 148 GPCRs and all 11 unique G alpha subunit C-termini. For each receptor, we probed chimeric G alpha subunit activation via a transforming growth factor-alpha (TGF alpha) shedding response in HEK293 cells lacking endogenous Gq/11- and G12/13- signaling.   We defined positive coupling if any member of the subfamily scored LogRAi ≥ -1 and negative coupling if all of the members scored LogRAi < -1 (Figure 3A-B). ROC analysis gives AUC = 0.78 (Figure S4A) when considering high-confidence known coupling data and suggested a threshold of LogRAi ≥ -1.0 for defining true couplings.   The score associated to this interaction has a LogRAi ≥ -1.0.